Models of RAF/MEK/ERK signaling in tumor cells with RTK activation and with V600EBRAF
V600EBRAF is associated with disabled feedback inhibition of RAF–MEK signaling and elevated transcriptional output of the pathway. Christine A. Pratilas, et al. Proc Natl Acad Sci U S A. 2009 Mar 17;106(11):4519-4524. PMC2649208, Fig. 6

Models of RAF/MEK/ERK signaling in tumor cells with RTK activation and with V600EBRAF. (A) RTK-activated tumor cells: feedback inhibition occurs at multiple levels of the pathway, down-regulating both RAF/MEK activation and ERK phosphorylation levels. Steady-state levels of pERK are caused by low levels of both MEK activity and ERK dephosphorylation by DUSPs. Output of the pathway is low. (B) V600EBRAF cells: RAF kinase is active and insusceptible to negative feedback. Increased pathway output leads to increased DUSP6 expression. Steady-state levels of pERK are caused by high levels of MEK and DUSP6 dephosphorylation of ERK.
